Pathway figure: Deoxyelephantopin and Its Isomer Isodeoxyelephantopin: Anti-Cancer Natural Products with Multiple Modes of Action
Paper: Deoxyelephantopin and Its Isomer Isodeoxyelephantopin: Anti-Cancer Natural Products with Multiple Modes of Action. Tahir Mehmood, et al. Molecules. 2022 Apr;27(7):2086. PMC9000713, F4

Caption: DET inhibits Wingless-Integrated/β-catenin (Wnt/β-catenin) signaling in cancer cells. The Wnt/β-catenin signaling pathway is involved in the regulation of various biological processes including cell division, migration, and fate determination during embryonic development. Over-expressed β-catenin regulates the transcription of oncogenes, including cyclin D1 and c-myc. DET downregulated the expression of β-catenin, cyclin D1, and c-myc.
